Organism: Rattus norvegicus
Source: CORUM 5.0

Subunits:
1. Cacng2
2. Cacng3
3. Cacng7
4. Cnih2
5. Cnih3
6. Frrs1l
7. Gria1
8. Gria2
9. Gria3
10. Gria4
11. Gsg1l
12. Nrn1
13. Olfm1
14. Olfm2
15. Olfm3
16. Prrt1
17. Prrt2
18. Shisa9

Complex: AMPA receptor complex (anti-GluA1-c)